A KEGG ortholog group

[Functional classification]
- KEGG Orthology (KO) > Not Included in Pathway or Brite > Unclassified: metabolism > Enzymes with EC numbers
- Enzymes > 2. Transferases > 2.1  Transferring one-carbon groups > 2.1.4  Amidinotransferases > 2.1.4.4  valine amidinotransferase
- Enzymes > 2. Transferases > 2.1  Transferring one-carbon groups > 2.1.4  Amidinotransferases > 2.1.4.5  arginine amidinotransferase

The ortholog described above: valine/arginine amidinotransferase
KEGG ortholog K27988
Symbol: amdT
EC: 2.1.4.4, 2.1.4.5

[Cross-references]
- COG: COG1834

[References]
- Ogasawara Y et al. Characterization of three amidinotransferases involved in the biosynthesis of ketomemicins. Bioorg Med Chem Lett 26:3662-4 (2016) doi:10.1016/j.bmcl.2016.05.090
